# small nucleolar RNA SNOR115
KEGG ortholog K28498
Symbol: SNOR115

Functional classification:
* KEGG Orthology (KO) > Brite Hierarchies > Protein families: genetic information processing > Ribosome biogenesis
* KEGG Orthology (KO) > Brite Hierarchies > RNA family > Non-coding RNAs
* Ribosome biogenesis > Related small nucleolar RNAs > Box C/D snoRNAs > SnoRNAs act as guides for 2'-O-ribose methylation
* Non-coding RNAs > Small nucleolar RNA

Genes in model organisms:
* Arabidopsis thaliana (thale cress): AT1G05433, AT1G09467

References:
* Chen HM and Wu SH. Mining small RNA sequencing data: a new approach to identify small nucleolar RNAs in Arabidopsis. Nucleic Acids Res 37:e69 (2009) PMID:19357091
